Organism: Homo sapiens

Regulation collected from pathway and interaction resources:
1. E2F4 (Transcription factor E2F4) regulates transcription of [this gene product] [HTRIdb; PMID 17531812]

Intercellular roles and location: transmembrane

Target: FADS6
Identifier: Q8N9I5
Protein name: Fatty acid desaturase 6